rEV576 protein, tick
Rattus norvegicus, Comparative Toxicogenomics Database, MeSH C539676

Interactions in context:
- rEV576 protein, tick affects the expression of and affects the activity of C9 protein (PMID 19194881)
